Relations of Homo sapiens SNORD66 in Comparative Toxicogenomics Database, through Pathway Commons

SNORD66 is affected by Lactic Acid [PMID 30851411]; aflatoxin B1 [PMID 27153756].